Organism: Orbilia oligospora ATCC 24927
Core enzymes: PR-PKS, PT (UbiA)

Genes, in cluster order
- 273 (AOL_s00215g273; XP_011127777.1; 483 aa, -): acyltransferase 273
- 274 (AOL_s00215g274; XP_011127778.1; 322 aa, -): short-chain dehydrogenase/reductase 274
- 275 (AOL_s00215g275; XP_011127779.1; 275 aa, +): hypothetical protein 275
- 276 (AOL_s00215g276; XP_011127780.1; 346 aa, -): UbiA-like prenyltransferase 276
- 277 (AOL_s00215g277; XP_011127781.1; 253 aa, -): cupin domain-containing protein 277
- 278 (AOL_s00215g278; XP_011127782.1; 585 aa, -): cytochrome P450 monooxygenase 278
- 279 (AOL_s00215g279; XP_011127783.1; 511 aa, +): FAD-linked oxidoreductase 279
- 280 (AOL_s00215g280; XP_011127784.1; 501 aa, -): cytochrome P450 monooxygenase 280
- 281 (AOL_s00215g281; XP_011127785.1; 325 aa, +): decarboxylase 281
- 282 (AOL_s00215g282; XP_011127786.1; 537 aa, -): cytochrome P450 monooxygenase 282
- 283 (AOL_s00215g283; XP_011127787.1; 1761 aa, +): polyketide synthase 283

References: PMID 26422178, doi:10.1021/acs.jafc.5b04244

The cluster makes arthrosporol A (FunBGCs FBGC00325).